L-isoleucine biosynthesis in Cereibacter sphaeroides (strain ATCC 17029 / ATH 2.4.9) (Rhodobacter sphaeroides)

Class: Amino-acid biosynthesis

Sub-pathway: L-isoleucine from 2-oxobutanoate
Step 2 of 4: Ketol-acid reductoisomerase (NADP(+)), gene ilvC (Rsph17029_0514), UniProt A3PH14, EC 1.1.1.86
  (2R)-2,3-dihydroxy-3-methylbutanoate + NADP(+) = (2S)-2-acetolactate + NADPH + H(+) [RHEA:22068]
  (2R,3R)-2,3-dihydroxy-3-methylpentanoate + NADP(+) = (S)-2-ethyl-2-hydroxy-3-oxobutanoate + NADPH + H(+) [RHEA:13493]
  Cofactors: Mg(2+)
  Function: Involved in the biosynthesis of branched-chain amino acids (BCAA). Catalyzes an alkyl-migration followed by a ketol-acid reduction of (S)-2-acetolactate (S2AL) to yield (R)-2,3-dihydroxy-isovalerate. In the isomerase reaction, S2AL is rearranged via a Mg-dependent methyl migration to produce 3-hydroxy-3-methyl-2-ketobutyrate (HMKB). In the reductase reaction, this 2-ketoacid undergoes a metal-dependent reduction by NADPH to yield (R)-2,3-dihydroxy-isovalerate.
  Evidence for the pathway: by sequence model
Step 3 of 4: Dihydroxy-acid dehydratase, gene ilvD (Rsph17029_3801), UniProt A3PRB5, EC 4.2.1.9
  (2R)-2,3-dihydroxy-3-methylbutanoate => 3-methyl-2-oxobutanoate + H2O [RHEA:24809]
  (2R,3R)-2,3-dihydroxy-3-methylpentanoate => (S)-3-methyl-2-oxopentanoate + H2O [RHEA:27694]
  Cofactors: [2Fe-2S] cluster, Mg(2+)
  Evidence for the pathway: by sequence model
